Organism: Psychrobacter cryohalolentis (strain ATCC BAA-1226 / DSM 17306 / VKM B-2378 / K5)

Sub-pathway: 5-aminolevulinate from L-glutamyl-tRNA(Glu)
Step 1 of 2: Glutamyl-tRNA reductase, gene hemA (Pcryo_0189), UniProt Q1QED0, EC 1.2.1.70
  (S)-4-amino-5-oxopentanoate + tRNA(Glu) + NADP(+) = L-glutamyl-tRNA(Glu) + NADPH + H(+) [RHEA:12344]
  Evidence for the pathway: by sequence model
Step 2 of 2: Glutamate-1-semialdehyde 2,1-aminomutase, gene hemL (Pcryo_0171), UniProt Q1QEE8, EC 5.4.3.8
  (S)-4-amino-5-oxopentanoate = 5-aminolevulinate [RHEA:14265]
  Cofactors: pyridoxal 5'-phosphate
  Location: Cytoplasm
  Evidence for the pathway: by sequence model

Sub-pathway: coproporphyrinogen-III from 5-aminolevulinate
Step 4 of 4: Uroporphyrinogen decarboxylase, gene hemE (Pcryo_1681), UniProt Q1QA45, EC 4.1.1.37
  uroporphyrinogen III + 4 H(+) = coproporphyrinogen III + 4 CO2 [RHEA:19865]
  Location: Cytoplasm
  Function: Catalyzes the decarboxylation of four acetate groups of uroporphyrinogen-III to yield coproporphyrinogen-III.
  Evidence for the pathway: by sequence model

Pathway: protoporphyrin-IX biosynthesis (porphyrin-containing compound metabolism) in Psychrobacter cryohalolentis (strain ATCC BAA-1226 / DSM 17306 / VKM B-2378 / K5).
